Inhibition of the non-canonical mTORC1 signaling following phosphorylation of FNIP1 by AMPK in response to mitochondrial stress (Human).
Organism: Homo sapiens
Type: Gene Ontology causal activity model
Gene products: BTRC, CUL1, FLCN, FNIP1, MTOR, PRKAA1, RBX1, RRAGC, TFE3, TFEB, YWHAZ

Steps, upstream to downstream:
1. ubiquitin ligase complex scaffold activity, enabled by CUL1 [PMID 36608670]
   input: BTRC [PMID 36608670]; RBX1 [PMID 36608670]
   part of: SCF-dependent proteasomal ubiquitin-dependent protein catabolic process [PMID 36608670]
   directly positively regulates (+) step 8 (BTRC ubiquitin-like ligase-substrate adaptor activity) [PMID 36608670]

2. AMP-activated protein kinase activity, enabled by PRKAA1 [PMID 37079666]
   input: FNIP1 [PMID 37079666]
   part of: negative regulation of TORC1 signaling (part of cellular response to stress) [PMID 37079666]
   directly negatively regulates (-) step 3 (FNIP1 enzyme activator activity) [PMID 37079666]

3. enzyme activator activity, enabled by FNIP1 [PMID 24081491]
   input: FLCN [PMID 24081491]
   occurs in: lysosomal membrane [PMID 24081491, PMID 29848618]
   part of: positive regulation of TORC1 signaling [PMID 24081491]
   directly positively regulates (+) step 4 (FLCN GTPase activator activity) [PMID 24081491]

4. GTPase activator activity, enabled by FLCN [PMID 32612235]
   input: RRAGC [PMID 32612235]
   occurs in: lysosomal membrane [PMID 24081491]
   part of: positive regulation of TORC1 signaling [PMID 32612235]
   directly positively regulates (+) step 5 (RRAGC GDP binding) [PMID 32612235]

5. GDP binding, enabled by RRAGC [PMID 31601708, PMID 31601764]
   occurs in: lysosomal membrane [PMID 31601708]
   part of: positive regulation of TORC1 signaling (part of cellular response to nutrient levels) [PMID 31601708]
   directly positively regulates (+) step 11 (RRAGC enzyme-substrate adaptor activity) [PMID 31601708, PMID 31601764]; step 6 (RRAGC enzyme-substrate adaptor activity) [PMID 31601708, PMID 31601764]

6. enzyme-substrate adaptor activity, enabled by RRAGC [PMID 36608670]
   input: TFE3 [PMID 36608670]; MTOR [PMID 36608670]
   occurs in: lysosomal membrane [PMID 36608670]
   part of: positive regulation of TORC1 signaling [PMID 36608670]
   directly positively regulates (+) step 7 (MTOR protein serine/threonine kinase activity) [PMID 36608670]

7. protein serine/threonine kinase activity, enabled by MTOR [PMID 36608670]
   input: TFE3 [PMID 36608670]
   occurs in: lysosomal membrane [PMID 30956113]
   part of: positive regulation of ubiquitin-dependent protein catabolic process (part of TORC1 signaling) [PMID 36608670]
   provides input for step 8 (BTRC ubiquitin-like ligase-substrate adaptor activity) [PMID 36608670]

8. ubiquitin-like ligase-substrate adaptor activity, enabled by BTRC [PMID 36608670]
   input: TFE3 [PMID 36608670]
   part of: SCF-dependent proteasomal ubiquitin-dependent protein catabolic process [PMID 36608670]
   provides input for step 9 (RBX1 ubiquitin protein ligase activity) [PMID 36608670]

9. ubiquitin protein ligase activity, enabled by RBX1 [PMID 36608670]
   input: TFE3 [PMID 36608670]
   part of: SCF-dependent proteasomal ubiquitin-dependent protein catabolic process [PMID 36608670]
   directly negatively regulates (-) step 10 (TFE3 DNA-binding transcription factor activity) [PMID 36608670]

10. DNA-binding transcription factor activity, enabled by TFE3 [PMID 24448649]
   occurs in: nucleus [PMID 24448649]
   part of: lysosome organization [PMID 24448649]

11. enzyme-substrate adaptor activity, enabled by RRAGC [PMID 32612235]
   input: MTOR [PMID 32612235]; TFEB [PMID 32612235]
   occurs in: lysosomal membrane [PMID 31601708]
   part of: positive regulation of TORC1 signaling [PMID 32612235]
   directly positively regulates (+) step 12 (MTOR protein serine/threonine kinase activity) [PMID 32612235]

12. protein serine/threonine kinase activity, enabled by MTOR [PMID 32612235]
   input: TFEB [PMID 32612235]
   occurs in: lysosomal membrane [PMID 30956113]
   part of: negative regulation of protein localization to nucleus (part of TORC1 signaling (part of cellular response to nutrient levels)) [PMID 32612235]
   provides input for step 13 (YWHAZ protein sequestering activity) [PMID 32612235]

13. protein sequestering activity, enabled by YWHAZ [PMID 35662396]
   input: TFEB [PMID 35662396]
   occurs in: cytosol [PMID 35662396]
   part of: negative regulation of protein localization to nucleus [PMID 35662396]
   directly negatively regulates (-) step 14 (TFEB DNA-binding transcription factor activity) [PMID 35662396]

14. DNA-binding transcription factor activity, enabled by TFEB [PMID 35662396]
   occurs in: nucleus [PMID 35662396]
   part of: lysosome organization [PMID 35662396]